TTLL10 (Homo sapiens): relations recorded in Comparative Toxicogenomics Database

TTLL10 is affected by Resveratrol [PMID 23557933]; aristolochic acid A [PMID 33212167]; benzo[a]pyrene [PMID 27901495]; bis(2-ethylhexyl) phthalate [PMID 31163220]; bisphenol A [PMID 31601247]; folic acid [PMID 21867686]; paracetamol [PMID 22230336]; triclosan [PMID 30510588]; valproic acid [PMID 29154799].